Pathway figure: EBV-driven 1C pathway drives nucleotide and glutathione synthesis
Paper: Correction: Epstein–Barr virus oncoprotein–driven B cell metabolism remodeling. Eric M. Burton, et al. PLoS Pathog. 2022 Oct;18(10):e1010920. PMC9584359, F2
Automatic matches of the figure's words to Homo sapiens gene names (unchecked): PHGDH, PSAT1, PSPH, MTHFD1, SFXN1, SLC25A32, SHMT2, MTHFD2, MTHFD1L

Caption: EBNA2 and MYC induce the 1C, glycolysis, and de novo serine synthesis pathways in B cells. They also up-regulate plasma membrane abundance of the GLUT1 and ASCT1/2 transporters to increase glucose and serine import, respectively. Serine pools are further expanded by the de novo serine synthesis pathway, which metabolizes the glycolysis product 3-PG into serine and generate NADH and αKG byproducts. EBV also supports mitochondrial 1C metabolism via up-regulation of the SLC25A32 serine and SFXN1 folate transporters. Mitochondrial 1C metabolism converts serine into glycine, NADPH, and a serine-derived carbon unit (red ball), which is shuttled into the cytosol for use in purine and thymidylate biosynthesis. The carbon-loaded 1C folate carriers 5-10-meTHF and 10-CHO-THF are shown. 1C, one-carbon; 3-PG, 3-phosphoglycerate; 3-PHP, 3-phosphohydroxypyruvate; P-ser, 3-phosphoserine; 5-10-meTHF, 5-10-methylenetetrahydrofolate; 10-CHO-THF, 10-formyl THF; EBNA2, Epstein–Barr nuclear antigen 2; EBV, Epstein–Barr virus.
